BioModels BIOMD0000000006: Tyson1991 - Cell Cycle 2 var

Organism: Opisthokonta
Publication: PMID 1831270
Annotated as: KEGG sce04111, GO:0000278, Reactome REACT_152

Tyson1991 - Cell Cycle 2 var
Mathematical model of the interactions of cdc2 and cyclin.
Description taken from the original Cellerator version of the model ( Tyson (1991, 2 variables) at http://www.cellerator.org ).
This model is described in the article:
Modeling the cell division cycle: cdc2 and cyclin interactions.
Tyson JJ.
Proc. Natl. Acad. Sci. U.S.A. 1991; 88(16); 7328-32
Abstract:
The proteins cdc2 and cyclin form a heterodimer (maturation promoting factor) that controls the major events of the cell cycle. A mathematical model for the interactions of cdc2 and cyclin is constructed. Simulation and analysis of the model show that the control system can operate in three modes: as a steady state with high maturation promoting factor activity, as a spontaneous oscillator, or as an excitable switch. We associate the steady state with metaphase arrest in unfertilized eggs, the spontaneous oscillations with rapid division cycles in early embryos, and the excitable switch with growth-controlled division cycles typical of nonembryonic cells.
This is a two variable reduction of the larger 6-variable model published in the same paper. The equations are:
u'= k4(v-u)(alpha+u^2)-k6*u
v'=kappa-k6*u
z= v-u
with kappa = k1[aa]/[CT]
In the present implementation, an additional variable z is introduced with z = v-u is made, so that the different variables be interpreted as follows:
u=[activeMPF]/[CT]
v=([cyclin]+[preMPF]+[activeMPF])/[CT]
z=([ cyclin]+[preMPF])/[CT]
with [CT]=[CDC2]+{CDC2P]+[preMPF]+[aMPF].
The reactions included are only to show the flows between z and u, and do not influence the species, as they all are set to boundaryCondition=True , meaning, that they are only determined by the rate rules (explicit differential equations) and assignment rules.
If you set boundaryCondition=False and remove the rate rules for v, u and the the assignment rule for z, you get the more symmetrical, but equivalent, version from the Cellerator repository:
u'= k4*z*(alpha+u^2)-k6*u
z'=kappa-z*(alpha+u^2)

Compartments: cell (size 1) GO:0005623

Species
- EmptySet: initial 1; fixed
- u: initial 0; fixed; GO:0004693; GO:0031387
- z: initial 0; fixed; UniProt P04551 cdc2
- v: initial 0; fixed; UniProt P04551 cdc2; GO:0031387; GO:0004693

Reactions
1. Reaction1 (composite process): EmptySet => z
   rate = kappa
2. Reaction2 (degradation): u => EmptySet
   rate = k6 * u
3. Reaction3 (biochemical reaction): z => u
   rate = k4 * z * (k4prime / k4 + u^2)

Rules and equations
- d(u)/dt = k4 * (v - u) * (alpha + u^2) - k6 * u
- z = v - u
- d(v)/dt = kappa - k6 * u
- alpha = k4prime / k4

Parameters
kappa = 0.015; k6 = 1; k4 = 180; k4prime = 0.018